EC 3.5.1.89: N-acetylglucosaminylphosphatidylinositol deacetylase

Other names: acetylglucosaminylphosphatidylinositol deacetylase; GlcNAc-PI deacetylase; GlcNAc-PI de-N-acetylase; N-acetyl-D-glucosaminylphosphatidylinositol acetylhydrolase; N-acetylglucosaminylphosphatidylinositol de-N-acetylase
Class: Hydrolases (EC 3.-.-.-) > Acting on carbon-nitrogen bonds, other than peptide bonds (EC 3.5.-.-) > In linear amides (EC 3.5.1.-)
Reaction catalysed:
- a 6-(N-acetyl-alpha-D-glucosaminyl)-1-(1,2-diacyl-sn-glycero-3-phospho)-1D-myo-inositol + H2O = a 6-(alpha-D-glucosaminyl)-1-(1,2-diacyl-sn-glycero-3-phospho)-1D-myo-inositol + acetate
Rhea reactions: a 6-(N-acetyl-alpha-D-glucosaminyl)-1-(1,2-diacyl-sn-glycero-3-phospho)-1D-myo-inositol + H2O = a 6-(alpha-D-glucosaminyl)-1-(1,2-diacyl-sn-glycero-3-phospho)-1D-myo-inositol + acetate (RHEA:11660)
Comments:
- Involved in the second step of glycosylphosphatidylinositol (GPI) anchor formation in all eukaryotes.
- The enzyme appears to be composed of a single subunit (PIG-L in mammalian cells and GPI12 in Saccharomyces cerevisiae).
- In some species, the long-chain sn-1-acyl group of the phosphatidyl group is replaced by a long-chain alkyl or alk-1-enyl group.
- Formerly EC 3.1.1.69.
Pathways recorded on its proteins:
- Glycolipid biosynthesis; glycosylphosphatidylinositol-anchor biosynthesis (8)

Swiss-Prot proteins (8 in 8 organisms):
- Bos taurus (Bovine): PIGL (A6QQ24)
- Dictyostelium discoideum (Social amoeba): pigl (Q54C64)
- Homo sapiens (Human): PIGL (Q9Y2B2)
- Mus musculus (Mouse): Pigl (Q5SX19)
- Rattus norvegicus (Rat): Pigl (O35790)
- Saccharomyces cerevisiae (strain ATCC 204508 / S288c) (Baker's yeast): GPI12 (P23797)
- Schizosaccharomyces pombe (strain 972 / ATCC 24843) (Fission yeast): gpi12 (Q9HDW9)
- Trichophyton mentagrophytes (strain ATCC MYA-4681 / CBS 112371) (Arthroderma benhamiae): ARB_03399 (D4B4K9)
